Metabolic engineering of Escherichia coli for direct production of vitamin C from D-glucose
Metabolic engineering of Escherichia coli for direct production of vitamin C from D-glucose. Yong-Sheng Tian, et al. Biotechnol Biofuels Bioprod. 2022;15:86. PMC9396866, F1

Vitamin C biosynthetic pathway (a) and the schematic representation of recombinant vectors (b) used in this study
